SynGO synapse annotation of Rps13
Organism: Rattus norvegicus
Type: Gene Ontology causal activity model
Rationale: 14/5/2018 Pim rule: NAS_CPLX_1 rationale: Polyribosomes are present in dendritic spines (PMID:12165474, electron microscopy). RS13 is a generally accepted constituent of the ribosome. No functions of RS13 are known independent from the ribosomal complex. Inference to term 'ribosome (GO:0005840)' part_of 'postsynapse (GO:0098794)' is trivial. C_ref CC: PMID:12165474 (dendritic spine head) P_inf CC: SynGO ID #613 P_inf CC additional: - Bayes et al.(2012), PMID:23071613, TableS1, prep:psd - Distler et al.(2014), PMID:25211037, Table S1, prep:synapse Complex membership: RS13 protein is a fixed member of the 40S ribosomal subunit complex. - Shown in crystal structure (PMID:28138070, see Fig.1, name: us15) - GO annotations to 'structural constituent of ribosome' (ISO and IEA). Experimental description: "PSD fractions were prepared from rat forebrains largely as previously described (4, 9)." p. 21004

Annotated activities:
1. activity of Rps13 [author statement without traceable support: PMID 15020595]
   occurs in: ribosome (part of postsynapse) [PMID 15020595]

Gene products: Rps13